Pathway: tricarboxylic acid cycle
Organism: Mycobacterium leprae (strain TN)

Class: Carbohydrate metabolism

Sub-pathway: succinate from 2-oxoglutarate (transferase route)
Step 1 of 2: Multifunctional 2-oxoglutarate metabolism enzyme, gene kgd (ML1095), UniProt Q9CC97, EC 2.2.1.5, 4.1.1.71, 1.2.4.2, 2.3.1.61
  glyoxylate + 2-oxoglutarate + H(+) = 2-hydroxy-3-oxoadipate + CO2 [RHEA:14341]
  2-oxoglutarate + H(+) = succinate semialdehyde + CO2 [RHEA:10524]
  N(6)-[(R)-lipoyl]-L-lysyl-[protein] + 2-oxoglutarate + H(+) = N(6)-[(R)-S(8)-succinyldihydrolipoyl]-L-lysyl-[protein] + CO2 [RHEA:12188]
  N(6)-[(R)-dihydrolipoyl]-L-lysyl-[protein] + succinyl-CoA = N(6)-[(R)-S(8)-succinyldihydrolipoyl]-L-lysyl-[protein] + CoA [RHEA:15213]
  Cofactors: Mg(2+), thiamine diphosphate
  Regulation: Alpha-ketoglutarate dehydrogenase and decarboxylase activities are inhibited by unphosphorylated GarA, and allosterically activated by acetyl-CoA, the main substrate of the TCA cycle.

Sub-pathway: succinyl-CoA from 2-oxoglutarate (dehydrogenase route)
Step 1 of 1: Multifunctional 2-oxoglutarate metabolism enzyme, gene kgd (ML1095), UniProt Q9CC97, EC 2.2.1.5, 4.1.1.71, 1.2.4.2, 2.3.1.61
  glyoxylate + 2-oxoglutarate + H(+) = 2-hydroxy-3-oxoadipate + CO2 [RHEA:14341]
  2-oxoglutarate + H(+) = succinate semialdehyde + CO2 [RHEA:10524]
  N(6)-[(R)-lipoyl]-L-lysyl-[protein] + 2-oxoglutarate + H(+) = N(6)-[(R)-S(8)-succinyldihydrolipoyl]-L-lysyl-[protein] + CO2 [RHEA:12188]
  N(6)-[(R)-dihydrolipoyl]-L-lysyl-[protein] + succinyl-CoA = N(6)-[(R)-S(8)-succinyldihydrolipoyl]-L-lysyl-[protein] + CoA [RHEA:15213]
  Cofactors: Mg(2+), thiamine diphosphate
  Regulation: Alpha-ketoglutarate dehydrogenase and decarboxylase activities are inhibited by unphosphorylated GarA, and allosterically activated by acetyl-CoA, the main substrate of the TCA cycle.
  Function: Shows three enzymatic activities that share a first common step, the attack of thiamine-PP on 2-oxoglutarate (alpha-ketoglutarate, KG), leading to the formation of an enamine-thiamine-PP intermediate upon decarboxylation. Thus, displays KGD activity, catalyzing the decarboxylation from five-carbon 2-oxoglutarate to four-carbon succinate semialdehyde (SSA). Also catalyzes C-C bond formation between the activated aldehyde formed after decarboxylation of alpha-ketoglutarate and the carbonyl of glyoxylate (GLX), to yield 2-hydroxy-3-oxoadipate (HOA), which spontaneously decarboxylates to form 5-hydroxylevulinate (HLA). And is also a component of the 2-oxoglutarate dehydrogenase (ODH) complex, that catalyzes the overall conversion of 2-oxoglutarate to succinyl-CoA and CO(2). The KG decarboxylase and KG dehydrogenase reactions provide two alternative, tightly regulated, pathways connecting the oxidative and reductive branches of the TCA cycle (By similarity).

Sub-pathway: succinate from succinyl-CoA (ligase route)
Step 1 of 1: Succinate--CoA ligase [ADP-forming] subunit beta, gene sucC (ML0155), UniProt Q9Z5H8, EC 6.2.1.5
  succinyl-CoA + ADP + phosphate => succinate + ATP + CoA [RHEA:17661]
  succinyl-CoA + GDP + phosphate => GTP + succinate + CoA [RHEA:22120]
  Cofactors: Mg(2+)
  Function: Succinyl-CoA synthetase functions in the citric acid cycle (TCA), coupling the hydrolysis of succinyl-CoA to the synthesis of either ATP or GTP and thus represents the only step of substrate-level phosphorylation in the TCA. The beta subunit provides nucleotide specificity of the enzyme and binds the substrate succinate, while the binding sites for coenzyme A and phosphate are found in the alpha subunit.
  Evidence for the pathway: by sequence model
